# ADX71743
Type: synthetic organic

Targets:
- mGlu7 receptor [GRM7] (allosteric modulator, negative; pIC50 7.2; human; PMID 23257312)
- mGlu7 receptor [Grm7] (allosteric modulator, negative; pIC50 7.1; rat; PMID 23257312)